EC 4.2.3.36: terpentetriene synthase

Class: Lyases (EC 4.-.-.-) > Carbon-oxygen lyases (EC 4.2.-.-) > Acting on phosphates (EC 4.2.3.-)
Reaction catalysed:
- terpentedienyl diphosphate = terpentetriene + diphosphate
Rhea reactions: terpentedienyl diphosphate = terpentetriene + diphosphate (RHEA:25617)
Comments:
- Following on from EC 5.5.1.15, this enzyme completes the transformation of geranylgeranyl diphosphate (GGDP) into terpentetriene, which is a precursor of the diterpenoid antibiotic terpentecin.
- Farnesyl diphosphate can also act as a substrate.
Cofactors recorded on its proteins: Mg(2+) (1)
Pathways recorded on its proteins:
- Antibiotic biosynthesis (1)

Swiss-Prot proteins (1 in 1 organisms):
- Kitasatospora griseola (Streptomyces griseolosporeus): cyc2 (Q9AJE3)
